Organism: Homo sapiens
Source: CPAD, pathway

Members (2):
- FBXW7, ZNF331

Category: p53-Fbxw7 signaling pathway